Reaction class: C1c-C1c:*-*:C1c+C6a+N1a-C1c+C6a+N1a
KEGG reaction class RC03345 (atom-type changes at the reaction centre, the different atoms and the matched atoms)

## Substrate-product pairs
  L-Isoleucine / D-allo-Isoleucine

## Reactions
  L-Isoleucine <=> D-allo-Isoleucine (R11078)
